Regulator: [5-[5-[5-(hydroxymethyl)-2-thiophenyl]-2-furanyl]-2-thiophenyl]methanol
Type: chemical
Organism: Homo sapiens
Identifier: CHEBI:94980

Targets:
1. [5-[5-[5-(hydroxymethyl)-2-thiophenyl]-2-furanyl]-2-thiophenyl]methanol (chemical) up-regulates TP53 by chemical activation. PMID 19223463